Organism: Homo sapiens

Complexes listed under this subunit:
1. [this subunit] x2 [PDB; PDB:6m8q]

Subunit: CPSF3